Lipoprotein biosynthesis (diacylglyceryl transfer) in Burkholderia mallei (strain ATCC 23344)

Class: Protein modification

Member: Phosphatidylglycerol--prolipoprotein diacylglyceryl transferase, gene lgt (BMA0679), UniProt Q62LG5, EC 2.5.1.145
  L-cysteinyl-[prolipoprotein] + a 1,2-diacyl-sn-glycero-3-phospho-(1'-sn-glycerol) = an S-1,2-diacyl-sn-glyceryl-L-cysteinyl-[prolipoprotein] + sn-glycerol 1-phosphate + H(+) [RHEA:56712]
  Location: Cell inner membrane; Multi-pass membrane protein
  Function: Catalyzes the transfer of the diacylglyceryl group from phosphatidylglycerol to the sulfhydryl group of the N-terminal cysteine of a prolipoprotein, the first step in the formation of mature lipoproteins.
  Evidence for the pathway: by sequence model
